Pathway: lipoprotein biosynthesis (N-acyl transfer)
Organism: Rhodopseudomonas palustris (strain ATCC BAA-98 / CGA009)

Class: Protein modification

Member: Apolipoprotein N-acyltransferase, gene lnt (RPA0444), UniProt P61036, EC 2.3.1.269
  N-terminal S-1,2-diacyl-sn-glyceryl-L-cysteinyl-[lipoprotein] + a glycerophospholipid = N-acyl-S-1,2-diacyl-sn-glyceryl-L-cysteinyl-[lipoprotein] + a 2-acyl-sn-glycero-3-phospholipid + H(+) [RHEA:48228]
  Location: Cell inner membrane; Multi-pass membrane protein
  Evidence for the pathway: by sequence model
